MNXR171027: UDP-alpha-D-glucose:oleanolate 3-O-glucosyltransferase

Reaction: UDP + H(+) + oleanolate 3-O-beta-D-glucoside = UDP-alpha-D-glucose + oleanolate
Mass and charge balanced.
EC numbers: 2.4.1.368 (oleanolate 3-O-glucosyltransferase); 2.4.1.dx

The same reaction in each source database:
- KEGG R12389 (UDP-alpha-D-glucose:oleanolate 3-O-glucosyltransferase): UDP-glucose + Oleanolic acid <=> UDP + Oleanolate 3-O-beta-D-glucoside
- MetaCyc RXN-19701: UDP-alpha-D-glucose + oleanolate => oleanolate 3-O-beta-D-glucoside + UDP + H+
- Rhea 58024: oleanolate + UDP-alpha-D-glucose = oleanolate 3-O-beta-D-glucoside + UDP + H(+)
- ModelSEED rxn48005: UDP-glucose + Caryophyllin = UDP + oleanolate 3-O-beta-D-glucoside
